N-glycan biosynthesis
Homo sapiens pathway, WikiPathways WP5153
Classified as: protein modification pathway; N-linked glycan biosynthetic pathway

This pathways describes the biosynthesis of N-linked (Asparagine-linked) glycans, to form glycoproteins. This process is a type of co-translational and post-translational modification and sometimes referred to as N-linked glycosylation. Glycosylation is important for many processes, including  protein folding and cell-cell adhesion and immune function. 
This pathway was modeled based on Figure 9.3 and 9.4 from [Essentials of Glycobiology [Internet]. 3rd edition](https://www.ncbi.nlm.nih.gov/books/NBK453020/), Figure 17.1 from Dall'Olio and [KEGG]9https://www.genome.jp/pathway/hsa005100.

Steps of the pathway:
- Dolichyl phosphate leads to Dolichyl β-D-glucosyl phosphate (catalysed by ALG5)
- Dolichyl phosphate is converted to Dolichyl phosphate D-mannose (catalysed by (DPM1, DPM2, DPM3))
- Dolichyl diphosphate is converted to Dolichyl phosphate (catalysed by DOLPP1)
- Dolichyl phosphate is converted to G00001 (catalysed by DPAGT1)
- G00001 is converted to G00002 (catalysed by (ALG13, ALG14))
- G00002 + GDP-D-mannose is converted to G00003 (catalysed by ALG1)
- G00003 is converted to G00004 (catalysed by ALG2)
- G00004 is converted to G00005 (catalysed by ALG2)
- G00005 is converted to G10526 (catalysed by ALG11)
- G10526 is converted to G00006 (catalysed by ALG11)
- G00006 is converted to G00006 [endoplasmic reticulum] (catalysed by RFT1 [endoplasmic reticulum])
- G00006 [endoplasmic reticulum] + Dolichyl phosphate D-mannose is converted to G10595 [endoplasmic reticulum] (promoted by MPDU1; catalysed by ALG3 [endoplasmic reticulum]; PMID 11733556)
- G10595 [endoplasmic reticulum] is converted to G10596 [endoplasmic reticulum] (catalysed by ALG9 [endoplasmic reticulum])
- G10596 [endoplasmic reticulum] is converted to G10597 [endoplasmic reticulum] (catalysed by ALG12 [endoplasmic reticulum])
- G10597 [endoplasmic reticulum] is converted to G00007 [endoplasmic reticulum] (catalysed by ALG9 [endoplasmic reticulum])
- G00007 [endoplasmic reticulum] + Dolichyl β-D-glucosyl phosphate is converted to G10598 [endoplasmic reticulum] (catalysed by ALG6 [endoplasmic reticulum]; promoted by MPDU1; PMID 11733556)
- G10598 [endoplasmic reticulum] is converted to G10599 [endoplasmic reticulum] (catalysed by ALG8 [endoplasmic reticulum])
- G10599 [endoplasmic reticulum] is converted to G00008 [endoplasmic reticulum] (catalysed by (ALG10, ALG10B))
- G00008 [endoplasmic reticulum] is converted to G00009 [endoplasmic reticulum] + Dolichyl diphosphate (catalysed by DAD1:STT3B:STT3A:DDOST:RPN1:RPN2:TUSC3 complex)
- G00009 [endoplasmic reticulum] is converted to G00171 [endoplasmic reticulum] (catalysed by MOGS [endoplasmic reticulum])
- G00171 [endoplasmic reticulum] is converted to G00010 [endoplasmic reticulum] (catalysed by GANAB [endoplasmic reticulum])
- G00010 [endoplasmic reticulum] is converted to G00011 [endoplasmic reticulum] (catalysed by GANAB [endoplasmic reticulum])
- G00011 [endoplasmic reticulum] is converted to G10694 [endoplasmic reticulum] (catalysed by MAN1B1 [endoplasmic reticulum])
- G10694 [endoplasmic reticulum] is converted to G10694 [golgi apparatus]
- G10694 [golgi apparatus] is converted to G00012 [golgi apparatus] (catalysed by (MAN1A1, MAN1A2, MAN1C1))
- G00012 [golgi apparatus] is converted to G00013 [golgi apparatus] (catalysed by MGAT1 [golgi apparatus])
- G00013 [golgi apparatus] is converted to G00014 [golgi apparatus] (catalysed by (MAN2A1, MAN2A2))
- G00014 [golgi apparatus] is converted to G00015 [golgi apparatus] (catalysed by MGAT2 [golgi apparatus])
- G00015 [golgi apparatus] is converted to G00019 [golgi apparatus] (catalysed by MGAT3 [golgi apparatus])
- G00015 [golgi apparatus] is converted to G00020 [golgi apparatus] (catalysed by (MGAT4B, MGAT4A, MGAT4D))
- G00015 [golgi apparatus] is converted to G00016 [golgi apparatus] (catalysed by FUT8 [golgi apparatus])
- G00020 [golgi apparatus] is converted to G00021 [golgi apparatus] (catalysed by (MGAT5, MGAT5B))
- G00021 [golgi apparatus] is converted to G00022 [golgi apparatus] (catalysed by MGAT4C [golgi apparatus])
- G00016 [golgi apparatus] is converted to G00017 [golgi apparatus] (catalysed by (B4GALT1, B4GALT2, B4GALT3))
- G00017 [golgi apparatus] is converted to G00018 [golgi apparatus] (catalysed by (ST6GAL1, ST6GAL2))
- Polyprenol is converted to Dolichol (catalysed by SRD5A3)
- Dolichol is converted to Dolichyl phosphate (catalysed by DOLK)
- Glucose 6-phosphate leads to Fructose-6-phosphate (catalysed by GPI)
- Fructose-6-phosphate leads to Mannose-6-phosphate (catalysed by MPI)
- Mannose-6-phosphate leads to D-mannose 1-phosphate (catalysed by PMM2 (LOC100130283))
- D-mannose 1-phosphate leads to GDP-D-mannose (catalysed by (GMPPA, GMPPB))

Gene products (57): MOGS, MPDU1, DAD1, STT3B, DOLPP1, RFT1, ALG10, GANAB, MAN1B1, MGAT1, MAN1A1, MAN2A1, MAN1A2, MAN1C1, MAN2A2, MGAT2, MGAT3, FUT8, B4GALT1, B4GALT2, B4GALT3, ST6GAL1, ST6GAL2, MGAT5, MGAT4C, ALG8, ALG6, ALG9, ALG12, ALG3, STT3A, DDOST, RPN1, RPN2, TUSC3, DOLK, SRD5A3, DPAGT1, ALG13, ALG14, ALG1, ALG2, ALG11, DPM1, DPM2, DPM3, ALG5, GMPPA, GMPPB, LOC100130283, MPI, GPI, MGAT4B, MGAT4A, MGAT4D, MGAT5B, ALG10B

Small molecules: Dolichol (CHEBI:88766), G10595 (KEGG Glycan G10595), Polyprenol (CHEBI:26199), Dolichyl diphosphate (HMDB01513), Dolichyl phosphate D-mannose (HMDB00994), Fructose-6-phosphate (HMDB0000124), GDP-D-mannose (CHEBI:84880), G00171 (KEGG Glycan G00171), G00010 (KEGG Glycan G00010), G00011 (KEGG Glycan G00011), G10694 (KEGG Glycan G10694), G00012 (KEGG Glycan G00012), G00013 (KEGG Glycan G00013), G00014 (KEGG Glycan G00014), G00015 (KEGG Glycan G00015), G00019 (KEGG Glycan G00019), G00020 (KEGG Glycan G00020), G00016 (KEGG Glycan G00016), G00021 (KEGG Glycan G00021), G00022 (KEGG Glycan G00022), G00017 (KEGG Glycan G00017), G00018 (KEGG Glycan G00018), G10596 (KEGG Glycan G10596), G10597 (KEGG Glycan G10597), G00007 (KEGG Glycan G00007), G10598 (KEGG Glycan G10598), G10599 (KEGG Glycan G10599), G00008 (KEGG Glycan G00008), G00006 (KEGG Glycan G00006), G00009 (KEGG Glycan G00009), Dolichyl phosphate (CHEBI:16214), G00001 (KEGG Glycan G00001), G00002 (KEGG Glycan G00002), G00003 (KEGG Glycan G00003), G00004 (KEGG Glycan G00004), G00005 (KEGG Glycan G00005), G10526 (KEGG Glycan G10526), Dolichyl β-D-glucosyl phosphate (CHEBI:15812), Glucose 6-phosphate (HMDB0001401), Mannose-6-phosphate (HMDB0001078), D-mannose 1-phosphate (CHEBI:35374)

Diagram labels: Cytoplasm; ER lumen; Golgi
References:
- Varki A et al. (2017) Essentials of Glycobiology [Internet]. 3rd edition. https://www.ncbi.nlm.nih.gov/books/NBK453020/. PMID 28876855
- Kranz C et al. (2001) A mutation in the human MPDU1 gene causes congenital disorder of glycosylation type If (CDG-If). J Clin Invest. PMID 11733556
- N-Glycan biosynthesis - Homo sapiens (human) https://www.kegg.jp/entry/pathway+hsa00510. KEGG Pathway hsa00510
- Dall'Olio F (2018) Glycobiology of Aging. Subcell Biochem. PMID 30779020